Organism: Escherichia coli O9:H4 (strain HS)

Sub-pathway: L-valine from pyruvate
Step 2 of 4: Ketol-acid reductoisomerase (NADP(+)), gene ilvC (EcHS_A3990), UniProt A8A6N0, EC 1.1.1.86
  (2R)-2,3-dihydroxy-3-methylbutanoate + NADP(+) = (2S)-2-acetolactate + NADPH + H(+) [RHEA:22068]
  (2R,3R)-2,3-dihydroxy-3-methylpentanoate + NADP(+) = (S)-2-ethyl-2-hydroxy-3-oxobutanoate + NADPH + H(+) [RHEA:13493]
  Cofactors: Mg(2+)
  Function: Involved in the biosynthesis of branched-chain amino acids (BCAA). Catalyzes an alkyl-migration followed by a ketol-acid reduction of (S)-2-acetolactate (S2AL) to yield (R)-2,3-dihydroxy-isovalerate. In the isomerase reaction, S2AL is rearranged via a Mg-dependent methyl migration to produce 3-hydroxy-3-methyl-2-ketobutyrate (HMKB). In the reductase reaction, this 2-ketoacid undergoes a metal-dependent reduction by NADPH to yield (R)-2,3-dihydroxy-isovalerate.
  Evidence for the pathway: by sequence model
Step 3 of 4: Dihydroxy-acid dehydratase, gene ilvD (EcHS_A3988), UniProt A8A6M7, EC 4.2.1.9
  (2R)-2,3-dihydroxy-3-methylbutanoate => 3-methyl-2-oxobutanoate + H2O [RHEA:24809]
  (2R,3R)-2,3-dihydroxy-3-methylpentanoate => (S)-3-methyl-2-oxopentanoate + H2O [RHEA:27694]
  Cofactors: [2Fe-2S] cluster, Mg(2+)
  Evidence for the pathway: by sequence model

Pathway: L-valine biosynthesis (amino-acid biosynthesis) in Escherichia coli O9:H4 (strain HS).
